MNXR120056: long-chain-fatty-acid--CoA ligase

Reaction: diphosphate (MNXM11) + (9Z)-18-hydroxyoctadecenoyl-CoA (MNXM145831) + AMP (MNXM728294) = ATP (MNXM3) + 18-hydroxy-(9Z)-octadecenoate (MNXM5428) + CoA (MNXM727276)
Mass and charge balanced.
Compounds:
- diphosphate (MNXM11; chebi:33019), HO7P2, charge -3, SMILES [H]OP(=O)([O-])OP(=O)([O-])[O-]
- (9Z)-18-hydroxyoctadecenoyl-CoA (MNXM145831; chebi:86044), C39H64N7O18P3S, charge -4, SMILES CC(C)(COP(=O)([O-])OP(=O)([O-])OC[C@H]1O[C@@H](N2C=NC3=C2N=CN=C3N)[C@H](O)[C@@H]1OP(=O)([O-])[O-])[C@@H](O)C(=O)NCCC(=O)NCCSC(=O)CCCCCCC/C=C\CCCCCCCCO
- AMP (MNXM728294; chebi:456215), C10H12N5O7P, charge -2, SMILES NC1=NC=NC2=C1N=CN2[C@@H]1O[C@H](COP(=O)([O-])[O-])[C@@H](O)[C@H]1O
- ATP (MNXM3; chebi:30616), C10H12N5O13P3, charge -4, SMILES NC1=NC=NC2=C1N=CN2[C@@H]1O[C@H](COP(=O)([O-])OP(=O)([O-])OP(=O)([O-])[O-])[C@@H](O)[C@H]1O
- 18-hydroxy-(9Z)-octadecenoate (MNXM5428; chebi:78424), C18H33O3, charge -1, SMILES O=C([O-])CCCCCCC/C=C\CCCCCCCCO
- CoA (MNXM727276; chebi:57287), C21H32N7O16P3S, charge -4, SMILES CC(C)(COP(=O)([O-])OP(=O)([O-])OC[C@H]1O[C@@H](N2C=NC3=C2N=CN=C3N)[C@H](O)[C@@H]1OP(=O)([O-])[O-])[C@@H](O)C(=O)NCCC(=O)NCCS
EC numbers: 6.2.1.3 (long-chain-fatty-acid--CoA ligase)

The same reaction in each source database:
- MetaCyc RXN-16402: 18-hydroxyoleate + coenzyme A + ATP => 18-hydroxyoleoyl-CoA + diphosphate + AMP
- ModelSEED rxn44245: ATP + CoA + 18-Hydroxyoleate = PPi + AMP + H+ + (9Z)-18-hydroxyoctadec-9-enoyl-CoA
